Reaction: a tetrahydrofolate (MNXM13027) + N,N-dimethylglycine (MNXM464) + O2 (MNXM735438) = a 5,10-methylenetetrahydrofolate (MNXM162297) + sarcosine (MNXM300) + H2O2 (MNXM732620)
Not balanced or not checked.
Compounds:
- a tetrahydrofolate (MNXM13027; metacycM:THF-GLU-N), C19H21N7O5*, charge -1, SMILES [*]C(=O)CC[C@H](NC(=O)C1=CC=C(NC[C@H]2CNC3=C(N2)C(=O)NC(N)=N3)C=C1)C(=O)[O-]
- N,N-dimethylglycine (MNXM464; chebi:58251), C4H9NO2, charge 0, SMILES C[NH+](C)CC(=O)[O-]
- O2 (MNXM735438; chebi:15379), O2, charge 0, SMILES O=O
- a 5,10-methylenetetrahydrofolate (MNXM162297; metacycM:METHYLENE-THF-GLU-N), C20H21N7O5*, charge -1, SMILES [*]C(=O)CC[C@H](NC(=O)C1=CC=C(N2C[C@H]3CNC4=C(C(=O)NC(N)=N4)N3C2)C=C1)C(=O)[O-]
- sarcosine (MNXM300; chebi:57433), C3H7NO2, charge 0, SMILES C[NH2+]CC(=O)[O-]
- H2O2 (MNXM732620; chebi:16240), H2O2, charge 0, SMILES [H]OO[H]

The same reaction in each source database:
- MetaCyc: N,N-dimethylglycine + dioxygen + a tetrahydrofolate => sarcosine + a 5,10-methylenetetrahydrofolate + hydrogen peroxide

Names: dimethylglycine oxidase
EC numbers: 1.5.3.10 (dimethylglycine oxidase)
Source identifiers: MetaCyc RXN-22706
MetaNetX MNXR199486
